indole-3-glycerol-phosphate lyase
KEGG ortholog K13222
Symbol: BX1, IGL
EC: 4.1.2.8

Reactions catalysed:
* Indoleglycerol phosphate <=> Indole + D-Glyceraldehyde 3-phosphate (R02340)

Pathways:
* Benzoxazinoid biosynthesis (map00402)
* Biosynthesis of various plant secondary metabolites (map00999)
* Metabolic pathways (map01100)
* Biosynthesis of secondary metabolites (map01110)

Modules:
* Benzoxazinoid biosynthesis, indoleglycerol phosphate => DIMBOA-glucoside (M00952)

Functional classification:
* Enzymes > 4. Lyases > 4.1  Carbon-carbon lyases > 4.1.2  Aldehyde-lyases > 4.1.2.8  indole-3-glycerol-phosphate lyase

Genes in model organisms:
* Oryza sativa japonica (Japanese rice): 4334427, 9268807, 9270552

Cross-references:
* GO: 0033984

References:
* Melanson D et al. A deletion in an indole synthase gene is responsible for the DIMBOA-deficient phenotype of bxbx maize. Proc Natl Acad Sci U S A 94:13345-50 (1997) PMID:9371848
* Frey M et al. Analysis of a chemical plant defense mechanism in grasses. Science 277:696-9 (1997) PMID:9235894 [BX1]
